Pathway figure: The mTOR pathway, it's classical upstream inputs and downstream targets.mTOR exists as two separate signalling complexes which are structurally distinct
Paper: The mTOR pathway in obesity driven gastrointestinal cancers: Potential targets and clinical trials. Cian O. Malley, et al. BBA Clin. 2016 Jun;5:29-40. PMC4802403, F1
Text mining of the figure suggests these Homo sapiens genes: EGFR, IRS1, GRB2, DEPTOR, RICTOR, MTOR, TSC1, TSC2, TBC1D7, GRB10

Caption: Schematic representation of the mTOR pathway, it's classical upstream inputs and downstream targets.mTOR exists as two separate signalling complexes which are structurally distinct. mTOR complex 1, which is defined by raptor, receives signalling inputs from amino acids, ATP, insulin, growth factors and hormones, which all culminate in the initiation of multiple downstream signalling pathways. mTORC1 phosphorylates a limited number of known substrates, the principle ones being S6K1, 4EBP1, SREBP and GRB10. Activation of these mTORC1 targets culminates in the up regulation of anabolic processes and the down regulation of catabolic processes and mediates a negative feedback loop towards PI3K via S6K1. mTORC2, while not as throughly studied as mTORC1, is defined by raptor and is activated by PI3K signalling and acts downstream on Akt.
